Reaction class: C1y-C4a:O2x-*:C2x+O1a-C2b+O4a; C2x-C2b:*-*:C2y+C2y-C2c+C2c; C2y-C2c:*-*:C2x+C6a+O2x-C2b+C6a+O1a; O2x-O1a:C1y-*:C2y-C2c
KEGG reaction class RC02887 (atom-type changes at the reaction centre, the different atoms and the matched atoms)

Substrate-product pairs
* 4-Carboxy-2-hydroxymuconate semialdehyde / 2-Hydroxy-2-hydropyrone-4,6-dicarboxylate

Reactions
* 2-Hydroxy-2-hydropyrone-4,6-dicarboxylate <=> 4-Carboxy-2-hydroxymuconate semialdehyde (R04489)

Pathways
* Benzoate degradation (rn00362)
* Metabolic pathways (rn01100)
* Microbial metabolism in diverse environments (rn01120)
